Probable endopeptidase YafL (yafL, b0227, UniProt Q47151)

Organism: Escherichia coli K-12 MG1655
EC: 3.4.-.-
General function: cysteine-type peptidase activity

Gene Ontology
Function: cysteine-type peptidase activity; plasma membrane